MNXR150940: reaction in the MetaNetX namespace

Reaction: H(+) + mycinamicin IV + O2 + NADPH = NADP(+) + mycinamicin I + H2O
Mass and charge balanced.
EC numbers: 1.14.13; 1.14.13.-

The same reaction in each source database:
- MetaCyc RXN-15057: mycinamicin IV + dioxygen + NADPH + H+ => mycinamicin I + H2O + NADP+
- ModelSEED rxn40530: NADPH + O2 + H+ + Mycinamicin IV = H2O + NADP + mycinamicin I
